Organism: Homo sapiens
Source: HumanCyc 17.1

Reactions in order:
1. H+ + L-histidine => histamine + CO2 (EC 4.1.1.22)
   enzyme: Histidine decarboxylase, encoded by HDC

Genes (1): HDC

The pathway described above is: histamine biosynthesis

Identifier: PWY-6173
Pathway class: Amide, Amidine, Amine, and Polyamine Biosynthesis
Evidence: computational, experimental
References: PMID 2033044, 8096176, 15612036, 2745463

Summary:
General Background histamine is a biologically active diamine with important roles; it is involved in the immune response, gastric secretion, neurotransmission and cell growth. histamine metabolism includes its biosynthesis, degradation, storage, secretion and receptor interaction. Most current anti-histamine drugs interfere with cellular receptor interaction (reviewed in [PMID 15612036, 18377770]). The transport and compartmentalization of histamine in relevant cell types is an important area about which little is currently known [PMID 16648665]. It has been suggested that histamine and polyamine metabolism may be interrelated (reviewed in [PMID 16364195]). See pathway histamine degradation. The enzyme histidine decarboxylase is responsible for histamine biosynthesis from L-histidine. In humans, L-histidine is considered to be an essential amino acid that must be obtained in the diet, because the human genome lacks L-histidine biosynthetic enzymes [PMID 15173430, 10867060]. Histidine decarboxylase is of interest as a drug target [PMID 16547811] due to the role of histamine in pathological states such as inflammatory, neurological and neuroendocrine diseases, as well as osteoporosis and some neoplasias. However, the mammalian enzyme has not yet been fully structurally characterized due to its instability in purified preparations (reviewed in [PMID 15612036]). Histidine decarboxylase knockout mice have been constructed and studied, giving new insights into the role of histamine in physiological processes [PMID 12763012, 12716972, 17982051]. In both Gram-negative and Gram-positive bacteria, strains of some species have been shown to produce inducible histidine decarboxylases. These enzymes are responsible for instances of histamine poisoning resulting from the toxic effects of ingesting spoiled food containing high levels of histamine (in [PMID 18756395]). Reports of histamine contamination in food, especially fish [PMID 17220267] and fermented food including wine [PMID 18065614], make this a significant economic issue, as well as a significant health risk (in [PMID 15964650]). As an aid in the assay of histamine in food and wine, a histamine dehydrogenase with high specificity for histamine as substrate has been characterized from Rhizobium sp. [PMID 15964650]. About This Pathway In animals, L-histidine can be taken up by membrane transporters in relevant cell types (reviewed in [PMID 9790568, 9050235] and converted to histamine by histidine decarboxylase. During inflammatory reactions, large amounts of histamine are released from effector cells (mast cells and basophils) where it is stored in intracellular granules. Mast cells and basophils contain the highest amounts of histamine and histidine decarboxylase, but other cell types also contain histidine decarboxylase and can release histamine immediately after its synthesis. The enzyme can be modulated by a variety of stimuli in vivo including allograft rejection, infection, inflammation and stimulation by lipopolysaccharide (in [PMID 17982051] and reviewed in [PMID 12102747]). In mammals, histidine decarboxylase is a pyridoxal 5'-phosphate-dependent enzyme [PMID 15583342]. The mammalian enzymes appear to undergo post-translational proteolysis to produce active forms. Reviewed in [PMID 15612036].
